Transport systems of one family in the Transporter Classification Database (α-Type Channels).

Sec62 of 274 aas and 2, 3 or 4 putative TMSs (Lyman and Schekman 1997).
Example: Sec62 of Saccharomyces cerevisiae [Yeast; animals]
Protein: SEC62 (P21825) - Translocation protein SEC62 - Saccharomyces cerevisiae (strain ATCC 204508 / S288c) (Baker's yeast) - 2 TMS - Endoplasmic reticulum membrane / Multi-pass membrane protein
PMIDs: 2687286, 9169875, 2000150, 7758110, 14562106, 14617809, 12518317, 16847258

Sec62 protein of 348 aas and 4 putative TMSs.
Example: Sec62 of Paramecium tetraurelia
Protein: GSPATT00006079001 (A0C0A9) - Uncharacterized protein - Paramecium tetraurelia - 4 TMS

Translocation protein Sec62 of 276 aas and 3 or 4 putative TMSs.
Example: Sec62 of Plasmodium vivax
Protein: A5K427 - Translocation protein sec62, putative - Plasmodium vivax (strain Salvador I) - 2 TMS

Translocation protein Sec62 of 264 aas and 4 putative TMSs.
Example: Sec62 of Arabidopsis thaliana (Mouse-ear cress)
Protein: AT3G20920 (F4IWB6) - Translocation protein-related - Arabidopsis thaliana (Mouse-ear cress) - 4 TMS

Protein translocation protein, Sec62, of 265 aas and 2 - 4 putative TMSs.
Example: Sec62 of Chlorella variabilis (Green alga)
Protein: CHLNCDRAFT_137688 (E1Z497) - Putative uncharacterized protein - Chlorella variabilis (Green alga) - 2 TMS

NS channel protein-1 or Sec62 protein of 399aas and 2 TMSs. Efficient secretion of small proteins in mammalian cells relies on Sec62-dependent posttranslational translocation (Lakkaraju et al. 2012).
Example: NS channel translocation protein-1 or Sec62 of Homo sapiens [Yeast; animals]
Protein: SEC62 (Q99442) - Translocation protein SEC62 - Homo sapiens (Human) - 2 TMS - Endoplasmic reticulum membrane / Multi-pass membrane protein
Structures: 7BRT
OMIM: 602173
PMIDs: 9020021, 10683767, 10799540, 15489334, 17081983, 18318008

Name of this entry: The Non-selective Cation Channel-2 (NSCC2) Family (TC 1.A.15).